Pathway figure: UVB irradiation differential regulate miRNAs expression in skin photoaging
Paper: UVB irradiation differential regulate miRNAs expression in skin photoaging. Yuan Fang, et al. An Bras Dermatol. 2022 Jul-Aug;97(4):458-466. PMC9263642, F5
Text mining of the figure suggests these Homo sapiens genes: TNF, BTK, FAS, CD14, TRADD, TRAF2, DAXX, TAB2, ECSIT, PROC, HP, RAF1, APP, APMAP, FLNA, MPI, NLK, ELK1, JUN, MAX, MEF2C, SRF
Text mining of the figure suggests these Mus musculus genes: Tnf, Fasl, Btk, Fas, Cd14, Grr2, Tradd, ras, Traf2, Daxx, Tab2, Ecsit, Proc, Hp, Raf1, Apk, App, ap, Apmap, Flna, ci, Mpi, Nlk, Jun, Max, Mef2c, Srf

Caption: MAPK Signaling Pathway.
